Organism: Saccharomyces cerevisiae S288C
EC: 3.5.1.-
Location: Endoplasmic reticulum membrane; Multi-pass membrane protein. Golgi apparatus membrane; Multi-pass membrane protein
General function: Involved in hydrolase activity, acting on carbon-nitrogen (but not peptide) bonds, in linear amides
Specific function: Hydrolyzes phytoceramide and also dihydroceramide into phytosphingosine or dihydrosphingosine. Prefers phytoceramide. Has also reverse hydrolysis activity, catalyzing synthesis of phytoceramide and dihydroceramide from palmitic acid and phytosphingosine or dihydrosphingosine. Is not responsible for the breakdown of unsaturated ceramide

Reactions
Phytosphingosine + Tetracosanoyl-CoA => N-Tetracosanoylphytosphingosine + hydron + Coenzyme A
Phytosphingosine + hexacosanoyl-CoA => N-Hexacosanoylphytosphingosine + hydron + Coenzyme A

Metabolites
Coenzyme A; Phytosphingosine; hexacosanoyl-CoA; hydron; Tetracosanoyl-CoA; N-Tetracosanoylphytosphingosine; N-Hexacosanoylphytosphingosine

Gene Ontology
Component: cell part; membrane part; intrinsic to membrane; integral to membrane
Function: catalytic activity; hydrolase activity; hydrolase activity, acting on carbon-nitrogen (but not peptide) bonds; hydrolase activity, acting on carbon-nitrogen (but not peptide) bonds, in linear amides
Process: metabolic process; primary metabolic process; lipid metabolic process; cellular lipid metabolic process; membrane lipid metabolic process; sphingolipid metabolic process; sphingoid metabolic process; ceramide metabolic process

References
PMID 10702247, PMID 7871891, PMID 7813418, PMID 16847258

Protein: Alkaline ceramidase YPC1 (YPC1, YBR183W, UniProt P38298)